OptFlux repository model iWV1314: Glycerol metabolism
Organism: an organism that the file does not name
29 reactions and 25 genes.

reaction | equation | compartment | EC | gene rule | PMID
NADP-dependent alcohol dehydrogenase | NADP(+)_C21H28N7O17P3 + glycerol_C3H8O3 ⇌ NADPH_C21H30N7O17P3 + D-glyceraldehyde_C3H6O3 | cytosol | 1.1.1.2 | AO090023000460 | -
NADP-dependent alcohol dehydrogenase | NADP(+)_C21H28N7O17P3 + glycerol_C3H8O3 ⇌ NADPH_C21H30N7O17P3 + D-glyceraldehyde_C3H6O3 | cytosol | 1.1.1.2 | AO090010000668 | -
NADP-dependent alcohol dehydrogenase | NADP(+)_C21H28N7O17P3 + glycerol_C3H8O3 ⇌ NADPH_C21H30N7O17P3 + D-glyceraldehyde_C3H6O3 | cytosol | 1.1.1.2 | AO090005001358 | -
NAD-dependent alcohol dehydrogenase | NAD(+)_C21H27N7O14P2 + glycerol_C3H8O3 ⇌ NADH_C21H29N7O14P2 + D-glyceraldehyde_C3H6O3 | cytosol | 1.1.1.1 | AO090038000108 | -
NAD-dependent alcohol dehydrogenase | NAD(+)_C21H27N7O14P2 + glycerol_C3H8O3 ⇌ NADH_C21H29N7O14P2 + D-glyceraldehyde_C3H6O3 | cytosol | 1.1.1.1 | AO090003001407 | -
NAD-dependent alcohol dehydrogenase | NAD(+)_C21H27N7O14P2 + glycerol_C3H8O3 ⇌ NADH_C21H29N7O14P2 + D-glyceraldehyde_C3H6O3 | cytosol | 1.1.1.1 | AO090012000375 | -
NAD-dependent alcohol dehydrogenase | NAD(+)_C21H27N7O14P2 + glycerol_C3H8O3 ⇌ NADH_C21H29N7O14P2 + D-glyceraldehyde_C3H6O3 | cytosol | 1.1.1.1 | AO090009000634 | -
NAD-dependent alcohol dehydrogenase | NAD(+)_C21H27N7O14P2 + glycerol_C3H8O3 ⇌ NADH_C21H29N7O14P2 + D-glyceraldehyde_C3H6O3 | cytosol | 1.1.1.1 | AO090005000125 | -
NADP-dependent alcohol dehydrogenase | NADP(+)_C21H28N7O17P3 + glycerol_C3H8O3 ⇌ NADPH_C21H30N7O17P3 + D-glyceraldehyde_C3H6O3 | cytosol | 1.1.1.2 | AO090003000751 | -
Glycerol dehydrogenase (NADP) | NADPH_C21H30N7O17P3 + D-glyceraldehyde_C3H6O3 → NADP(+)_C21H28N7O17P3 + glycerol_C3H8O3 | cytosol | 1.1.1.72 | AO090003001045 | -
Alcohol oxidase | oxygen + glycerol_C3H8O3 → hydrogen peroxide_H2O2 + glycerone_C3H6O3 | cytosol | 1.1.3.13 | AO090001000230 | -
Glycerol dehydrogenase (NADP) | NADPH_C21H30N7O17P3 + glycerone_C3H6O3 → NADP(+)_C21H28N7O17P3 + glycerol_C3H8O3 | cytosol | 1.1.1.72 | AO090003001045 | -
Alcohol oxidase | oxygen + glycerol_C3H8O3 → hydrogen peroxide_H2O2 + glycerone_C3H6O3 | cytosol | 1.1.3.13 | AO090001000447 | -
D-Arabinose 1-dehydrogenase (NAD(P)) | NADPH_C21H30N7O17P3 + glycerone_C3H6O3 → NADP(+)_C21H28N7O17P3 + glycerol_C3H8O3 | cytosol | 1.1.1.72 | AO090009000563 | -
Glycerol kinase | ATP_C10H16N5O13P3 + glycerol_C3H8O3 → sn-glycerol 3-phosphate_C3H9O6P + ADP_C10H15N5O10P2 | cytosol | 2.7.1.30 | AO090001000509 | -
Glycerol 3-phosphatase | H2O_H2O + sn-glycerol 3-phosphate_C3H9O6P → phosphate_H3O4P + glycerol_C3H8O3 | cytosol | 3.1.3.21 | AO090038000367 | -
Glycerol kinase | ATP_C10H16N5O13P3 + glycerol_C3H8O3 → sn-glycerol 3-phosphate_C3H9O6P + ADP_C10H15N5O10P2 | cytosol | 2.7.1.30 | AO090003001067 | -
Glycerol-3-phosphate dehydrogenase | sn-glycerol 3-phosphate_C3H9O6P [cytosol] + FAD_C27H33N9O15P2 [mitochondria] → FADH2_C27H35N9O15P2 [mitochondria] + glycerone phosphate_C3H7O6P [cytosol] | several | 1.1.99.5 | AO090005001646 | -
Glycerol 3-phosphate dehydrogenase | NADH_C21H29N7O14P2 + glycerone phosphate_C3H7O6P → sn-glycerol 3-phosphate_C3H9O6P + NAD(+)_C21H27N7O14P2 | cytosol | 1.1.1.8 | AO090005000883 | -
Glycerol-3-phosphate dehydrogenase | sn-glycerol 3-phosphate_C3H9O6P [cytosol] + FAD_C27H33N9O15P2 [mitochondria] → FADH2_C27H35N9O15P2 [mitochondria] + glycerone phosphate_C3H7O6P [cytosol] | several | 1.1.99.5 | AO090005000038 | -
Glycerol 3-phosphate dehydrogenase | NADH_C21H29N7O14P2 + glycerone phosphate_C3H7O6P → sn-glycerol 3-phosphate_C3H9O6P + NAD(+)_C21H27N7O14P2 | cytosol | 1.1.1.8 | AO090011000879 | -
Glycerol dehydrogenase | NAD(+)_C21H27N7O14P2 + glycerol_C3H8O3 → NADH_C21H29N7O14P2 + glycerone_C3H6O3 | cytosol | 1.1.1.6 | AO090005000207 | -
Dihydroxyacetone kinase | ATP_C10H16N5O13P3 + glycerone_C3H6O3 → glycerone phosphate_C3H7O6P + ADP_C10H15N5O10P2 | cytosol | 2.7.1.29 | AO090120000396 | -
Glycerol dehydrogenase | NAD(+)_C21H27N7O14P2 + glycerol_C3H8O3 → NADH_C21H29N7O14P2 + glycerone_C3H6O3 | cytosol | 1.1.1.6 | AO090010000381 | -
D-Arabinose 1-dehydrogenase (NAD(P)) | NAD(+)_C21H27N7O14P2 + glycerol_C3H8O3 → NADH_C21H29N7O14P2 + glycerone_C3H6O3 | cytosol | 1.1.1.6 | AO090011000614 | -
Glycerol dehydrogenase | NAD(+)_C21H27N7O14P2 + glycerol_C3H8O3 → NADH_C21H29N7O14P2 + glycerone_C3H6O3 | cytosol | 1.1.1.6 | AO090038000442 | -
Alcohol oxidase | oxygen + glycerol_C3H8O3 → hydrogen peroxide_H2O2 + D-glyceraldehyde_C3H6O3 | cytosol | 1.1.3.13 | AO090001000230 | -
D-Arabinose 1-dehydrogenase (NAD(P)) | NADPH_C21H30N7O17P3 + D-glyceraldehyde_C3H6O3 → NADP(+)_C21H28N7O17P3 + glycerol_C3H8O3 | cytosol | 1.1.1.72 | AO090009000563 | -
Alcohol oxidase | oxygen + glycerol_C3H8O3 → hydrogen peroxide_H2O2 + D-glyceraldehyde_C3H6O3 | cytosol | 1.1.3.13 | AO090001000447 | -

Genes: AO090023000460, AO090010000668, AO090005001358, AO090038000108, AO090003001407, AO090012000375, AO090009000634, AO090001000230, AO090005000125, AO090001000447, AO090005000883, AO090038000367, AO090001000509, AO090005001646, AO090005000038, AO090011000879, AO090003000751, AO090003001067, AO090005000207, AO090010000381, AO090011000614, AO090038000442, AO090003001045, AO090009000563, AO090120000396